Ribonucleotides (cpd28111) in ModelSEED biochemistry

formula C5H8O7PR, charge -2; SMILES *[C@@H]1O[C@H](COP(=O)([O-])[O-])[C@@H](O)[C@H]1O

Synonyms: a ribonucleotide

MetaCyc Ribonucleotides

Formed in:
- tRNA-precursors <=> Ribonucleotides + tRNA-Holder (rxn17837, EC 3.1.26.7)
- H2O + tRNA-precursors <=> All-tRNAs + Ribonucleotides (rxn42068, EC 3.1.26.7)
Consumed in:
- ATP + Ribonucleotides <=> PPi + AMP (rxn20790, EC 6.5.1.3)